2 reactions in ModelSEED biochemistry, ordered through shared intermediates.

1. 2 H2O2 => 2 H2O + O2
  hydrogen-peroxide:hydrogen-peroxide oxidoreductase, rxn00006; EC 1.11.1.21, 1.11.1.6; dG'0 -45.4 +/- 0.0 kcal/mol (Group contribution)
2. 2 H+ + 2 O2- => O2 + H2O2
  superoxide:superoxide oxidoreductase, rxn00206; EC 1.15.1.1

Name of this MetaCyc pathway: superoxide radicals degradation
Classes: Reactive Oxygen Specie Degradation; Detoxification
Contained in: reactive oxygen species degradation